Acrivastine Predicted Metabolism Pathway (SMP0174640, PW176315)

Organism: Homo sapiens
Category: Metabolic

Description:
Metabolites of sildenafil are predicted with biotransformer.

Proteins:
Cytochrome P450 3A4 (CYP3A4, P08684)

Compounds and other labels in the diagram:
Acrivastine; Liver

References:
PMID 35536252, PMID 11181494, PMID 3460094, PMID 3267210